sprA-ypqP operon
Bacillus subtilis 168, SubtiWiki

Genes in order:
1. sprA (BSU_21660): SP-beta prophage site-specific recombination factor A
2. ypqP (BSU_21670): UDP-NAcGlcA inverting 4,6-dehydratase (C-terminal part)

Sigma factor: sigA
